Tryptophan pathway metabolites quantitated by the LCECA platform
Cerebrospinal Fluid Metabolome in Mood Disorders-Remission State has a Unique Metabolic Profile. Rima Kaddurah-Daouk, et al. Sci Rep. 2012;2:667. PMC3446657, F1

(a) Tryptophan pathway metabolites quantitated by the LCECA platform. (b)Tyrosine pathway metabolites quantitated by the LCECA platform. (c) Purine pathway metabolites quantitated by the LCECA platform. (d) Methionine pathway metabolites quantitated by the LCECA platform.

Candidate Homo sapiens genes, from OCR of the figure and alias matching: NT5C2, IMPA1, BRAP, EMP2, STS, PYCARD, APRT, MFAP1
